Subunit: RAB6A
Organism: Homo sapiens

Complexes listed under this subunit:
- RAB6A x3, GCC2 x3 [PDB; PDB:3bbp]
- RAB6A x4 [PDB; PDB:2gil, PDB:4dkx]
- HT_SC_Cluster175: RAB6A, GDI1, GDI2, RAB25, RAB11A, RAB11B, RAB41, RAB6C, RAB6B [Compleat]